MNXR185365: reaction in the MetaNetX namespace

Reaction: 3 an N-(2,3-dihydroxybenzoyl)-seryl-[EntF L-seryl-carrier protein] (MNXM147975) = 3 ACP (MNXM740696) + enterobactin (MNXM883)
Not balanced or not checked.
Compounds:
- an N-(2,3-dihydroxybenzoyl)-seryl-[EntF L-seryl-carrier protein] (MNXM147975; metacycM:DHB-Seryl-EntF), C24H34N4O13PS*2, charge -1, SMILES [*]N[C@@H](COP(=O)([O-])OCC(C)(C)[C@@H](O)C(=O)NCCC(=O)NCCSC(=O)[C@H](CO)NC(=O)C1=CC=CC(O)=C1O)C([*])=O
- ACP (MNXM740696; seedM:cpd11493)
- enterobactin (MNXM883; chebi:77805), C30H26N3O15, charge -1, SMILES O=C(N[C@H]1COC(=O)[C@@H](NC(=O)C2=CC=CC(O)=C2O)COC(=O)[C@@H](NC(=O)C2=C(O)C(O)=CC=C2)COC1=O)C1=CC=CC(O)=C1[O-]

The same reaction in each source database:
- ModelSEED rxn43784: 3 DHB-Seryl-EntF = Enterobactin + 3 ACP
